biotin-[acetyl-CoA carboxylase] synthetase (Bifunctional ligase/repressor BirA, birA, UniProt A6UZH1)

Organism: not recorded
EC: 6.3.4.15

Function
Acts both as a biotin--[acetyl-CoA-carboxylase] ligase and a biotin-operon repressor. In the presence of ATP, BirA activates biotin to form the BirA-biotinyl-5'-adenylate (BirA-bio-5'-AMP or holoBirA) complex. HoloBirA can either transfer the biotinyl moiety to the biotin carboxyl carrier protein (BCCP) subunit of acetyl-CoA carboxylase, or bind to the biotin operator site and inhibit transcription of the operon.

Reactions catalysed
Adenosine triphosphate + Biotin + Biotin-Carboxyl Carrying Protein => Hydrogen Ion + Adenosine monophosphate + Pyrophosphate + Biotinylated [BCCP monomer]